Pathway figure: FoxO1: a novel insight into its molecular mechanisms in the regulation of skeletal muscle differentiation and fiber type specification
Paper: FoxO1: a novel insight into its molecular mechanisms in the regulation of skeletal muscle differentiation and fiber type specification. Meng Xu, et al. Oncotarget. 2017 Feb 7;8(6):10662-10674. PMC5354690, F1
Automatic matches of the figure's words to Homo sapiens gene names (unchecked): RHO, MTOR, NOTCH1, MEF2C
Automatic matches of the figure's words to Mus musculus gene names (unchecked): Rho, Csl, Mtor, tor, Notch1, Mef2c

Caption: The FoxO1 upstream signals including IGFs, insulin and IRS regulate FoxO1 transcriptional activity through phosphorylating FoxO1 in a PI3K-Akt dependent manner. Phosphorylated FoxO1 will be excluded from nucleus and thus loses its capacity of binding to target regulatory elements. In addition, other signals, such as cGKI and Rho/ROCK signaling, directly mediate FoxO1 transcriptional activity by phosphorylation. Myostatin, MEF2C, MyoD and mTOR are downstream factors of FoxO1. FoxO1 negatively regulates myoblast early differentiation through promoting myostatin and inhibiting MEF2C, MyoD and mTOR. Then the decrease of MEF2C, MyoD and mTOR delays myoblast early differentiation. In addition, the relationship among FoxO1, mTOR, IGF-II and PI3K/Akt pathway presents a feedback loop that can preferably fine-tune the regulation of muscle differentiation. Moreover, FoxO1 can inhibit early step of myoblast differentiation through interacting with Notch signaling and promoting corepressor clearance and recruiting the coactivator of Csl, leading activation of Hes family, which is considered to be a myoblast differentiation repressor. Notably, although FoxO1 suppresses the early muscle differentiation process, FoxO1 is required for myoblast terminal differentiation fusion into myotubes. However, the molecular mechanism in which FoxO1 is required for myotube fusion has remained poorly understood.
